SynGO synapse annotation of Bcr
Organism: Mus musculus
Type: Gene Ontology causal activity model
Rationale: LTP induced by theta-burst stimulation was reduced at BCR-/- SC-CA1 synapses compared with that at WT synapses.. Experimental description: Materials and Methods Animals. BCR-/- and ABR-/- mice in genetic backgrounds of 50% 129Sv plus 50% C57BL/6 and 50% 129Sv plus 50% Black Swiss, respectively, were backcrossed with C57BL/6 females. Littermates were used as controls for spine analysis, LTP/long-term depression (LTD) analysis, and all behavioral assays.

Annotated activities:
1. activity of Bcr [field potential recording, knockout: PMID 20962234]
   part of: modulation of chemical synaptic transmission (occurs in Schaffer collateral - CA1 synapse) [PMID 20962234]
2. activity of Bcr [field potential recording, knockout: PMID 20962234]
   part of: modulation of chemical synaptic transmission (occurs in glutamatergic synapse (part of hippocampal formation)) [PMID 20962234]

Gene products: Bcr